expression of antimicrobial peptide ( Drosophila Toll-like receptor signaling )

Organism: Drosophila melanogaster
Source: INOH (Pathway Commons 12) P44

PMID: 12495727, 15797509

Steps, following the curated links (steps without a link are placed after those that make their inputs):

Step 1: Binding
Reaction: DIF dimer [nucleus] + Antimicrobial peptide gene [chromatin] => DIF:Antimicrobial peptide gene [nucleus]
Where:
  DIF dimer = complex of DIF, DIF
  Antimicrobial peptide gene = complex of coding region (IGS_0000077) (DNA), NF-kappaB binding sequence (IGS_0000010) (DNA)
  DIF:Antimicrobial peptide gene = complex of DIF dimer, Antimicrobial peptide gene
PMID: 12495727, 15797509
Leads to: step 2

Step 2: Transcription
Template: coding region (IGS_0000077) (DNA) [chromatin]
Product: mRNA (IGS_0000040) [nucleus]
PMID: 12495727, 15797509

Step 3: Translation
Template: mRNA (IGS_0000040)
Product: antimicrobial protein
Takes place in: cytosol
Where:
  antimicrobial protein: any of IMR_0001823, IMR_0001819
PMID: 12495727, 15797509

Members (1): Dif
Homo sapiens genes: IGS_0000010, IGS_0000040, IGS_0000077, IMR_0001819, IMR_0001823